Capuani2015 - Human Core Catabolic Network (BioModels MODEL1506170000): Valine, Leucine, and Isoleucine Metabolism
Organism: Homo sapiens
1 reaction.

- L-Methionine + L-Serine + CoA + 4 ATP + NAD+ + 4 H2O -> L-Cysteine + Succinyl-CoA + 4 ADP + 4 Phosphate + 4 H+ + NADH + Ammonium + Methyl_group in the model. series of lumped reactions to make cysteine from serine and metathione, no gene assigned.